Curated chemical-gene interactions, Comparative Toxicogenomics Database (part 13 of 24)
Organism: Homo sapiens

- [NOG protein co-treated with the compound co-treated with dorsomorphin co-treated with 4-(5-benzo(1,3)dioxol-5-yl-4-pyridin-2-yl-1H-imidazol-2-yl)benzamide] results in increased expression of MAN2B2 mRNA (PMID 27188386)
- [NOG protein co-treated with the compound co-treated with dorsomorphin co-treated with 4-(5-benzo(1,3)dioxol-5-yl-4-pyridin-2-yl-1H-imidazol-2-yl)benzamide] results in decreased expression of MAOA mRNA (PMID 27188386)
- [NOG protein co-treated with the compound co-treated with dorsomorphin co-treated with 4-(5-benzo(1,3)dioxol-5-yl-4-pyridin-2-yl-1H-imidazol-2-yl)benzamide] results in increased expression of MAP1A mRNA (PMID 27188386)
- [NOG protein co-treated with the compound co-treated with dorsomorphin co-treated with 4-(5-benzo(1,3)dioxol-5-yl-4-pyridin-2-yl-1H-imidazol-2-yl)benzamide] results in increased expression of MAP1B mRNA (PMID 27188386)
- [NOG protein co-treated with the compound co-treated with dorsomorphin co-treated with 4-(5-benzo(1,3)dioxol-5-yl-4-pyridin-2-yl-1H-imidazol-2-yl)benzamide] results in increased expression of MAP1LC3C mRNA (PMID 27188386)
- [NOG protein co-treated with the compound co-treated with dorsomorphin co-treated with 4-(5-benzo(1,3)dioxol-5-yl-4-pyridin-2-yl-1H-imidazol-2-yl)benzamide] results in increased expression of MAP2 mRNA (PMID 27188386)
- [NOG protein co-treated with the compound co-treated with dorsomorphin co-treated with 4-(5-benzo(1,3)dioxol-5-yl-4-pyridin-2-yl-1H-imidazol-2-yl)benzamide] results in decreased expression of MAP2K6 mRNA (PMID 27188386)
- [NOG protein co-treated with the compound co-treated with dorsomorphin co-treated with 4-(5-benzo(1,3)dioxol-5-yl-4-pyridin-2-yl-1H-imidazol-2-yl)benzamide] results in increased expression of MAP3K14 mRNA (PMID 27188386)
- [NOG protein co-treated with the compound co-treated with dorsomorphin co-treated with 4-(5-benzo(1,3)dioxol-5-yl-4-pyridin-2-yl-1H-imidazol-2-yl)benzamide] results in decreased expression of MAP3K2 mRNA (PMID 27188386)
- [NOG protein co-treated with the compound co-treated with dorsomorphin co-treated with 4-(5-benzo(1,3)dioxol-5-yl-4-pyridin-2-yl-1H-imidazol-2-yl)benzamide] results in increased expression of MAP3K20 mRNA (PMID 27188386)
- [NOG protein co-treated with the compound co-treated with dorsomorphin co-treated with 4-(5-benzo(1,3)dioxol-5-yl-4-pyridin-2-yl-1H-imidazol-2-yl)benzamide] results in increased expression of MAP3K5 mRNA (PMID 27188386)
- [NOG protein co-treated with the compound co-treated with dorsomorphin co-treated with 4-(5-benzo(1,3)dioxol-5-yl-4-pyridin-2-yl-1H-imidazol-2-yl)benzamide] results in decreased expression of MAP3K7 mRNA (PMID 27188386)
- [NOG protein co-treated with the compound co-treated with dorsomorphin co-treated with 4-(5-benzo(1,3)dioxol-5-yl-4-pyridin-2-yl-1H-imidazol-2-yl)benzamide] results in increased expression of MAP3K8 mRNA (PMID 27188386)
- [NOG protein co-treated with the compound co-treated with dorsomorphin co-treated with 4-(5-benzo(1,3)dioxol-5-yl-4-pyridin-2-yl-1H-imidazol-2-yl)benzamide] results in increased expression of MAP4 mRNA (PMID 27188386)
- [NOG protein co-treated with the compound co-treated with dorsomorphin co-treated with 4-(5-benzo(1,3)dioxol-5-yl-4-pyridin-2-yl-1H-imidazol-2-yl)benzamide] results in decreased expression of MAP4K1 mRNA (PMID 27188386)
- [NOG protein co-treated with the compound co-treated with dorsomorphin co-treated with 4-(5-benzo(1,3)dioxol-5-yl-4-pyridin-2-yl-1H-imidazol-2-yl)benzamide] results in decreased expression of MAP6 mRNA (PMID 27188386)
- [NOG protein co-treated with the compound co-treated with dorsomorphin co-treated with 4-(5-benzo(1,3)dioxol-5-yl-4-pyridin-2-yl-1H-imidazol-2-yl)benzamide] results in decreased expression of MAP7 mRNA (PMID 27188386)
- [NOG protein co-treated with the compound co-treated with dorsomorphin co-treated with 4-(5-benzo(1,3)dioxol-5-yl-4-pyridin-2-yl-1H-imidazol-2-yl)benzamide] results in decreased expression of MAPK10 mRNA (PMID 27188386)
- [NOG protein co-treated with the compound co-treated with dorsomorphin co-treated with 4-(5-benzo(1,3)dioxol-5-yl-4-pyridin-2-yl-1H-imidazol-2-yl)benzamide] results in decreased expression of MARCHF3 mRNA (PMID 27188386)
- [NOG protein co-treated with the compound co-treated with dorsomorphin co-treated with 4-(5-benzo(1,3)dioxol-5-yl-4-pyridin-2-yl-1H-imidazol-2-yl)benzamide] results in decreased expression of MARK4 mRNA (PMID 27188386)
- [NOG protein co-treated with the compound co-treated with dorsomorphin co-treated with 4-(5-benzo(1,3)dioxol-5-yl-4-pyridin-2-yl-1H-imidazol-2-yl)benzamide] results in increased expression of MARVELD3 mRNA (PMID 27188386)
- [NOG protein co-treated with the compound co-treated with dorsomorphin co-treated with 4-(5-benzo(1,3)dioxol-5-yl-4-pyridin-2-yl-1H-imidazol-2-yl)benzamide] results in increased expression of MAST4 mRNA (PMID 27188386)
- [NOG protein co-treated with the compound co-treated with dorsomorphin co-treated with 4-(5-benzo(1,3)dioxol-5-yl-4-pyridin-2-yl-1H-imidazol-2-yl)benzamide] results in decreased expression of MATK mRNA (PMID 27188386)
- [NOG protein co-treated with the compound co-treated with dorsomorphin co-treated with 4-(5-benzo(1,3)dioxol-5-yl-4-pyridin-2-yl-1H-imidazol-2-yl)benzamide] results in increased expression of MATN2 mRNA (PMID 27188386)
- [NOG protein co-treated with the compound co-treated with dorsomorphin co-treated with 4-(5-benzo(1,3)dioxol-5-yl-4-pyridin-2-yl-1H-imidazol-2-yl)benzamide] results in increased expression of MBD2 mRNA (PMID 27188386)
- [NOG protein co-treated with the compound co-treated with dorsomorphin co-treated with 4-(5-benzo(1,3)dioxol-5-yl-4-pyridin-2-yl-1H-imidazol-2-yl)benzamide] results in increased expression of MBNL1 mRNA (PMID 27188386)
- [NOG protein co-treated with the compound co-treated with dorsomorphin co-treated with 4-(5-benzo(1,3)dioxol-5-yl-4-pyridin-2-yl-1H-imidazol-2-yl)benzamide] results in increased expression of MBNL2 mRNA (PMID 27188386)
- [NOG protein co-treated with the compound co-treated with dorsomorphin co-treated with 4-(5-benzo(1,3)dioxol-5-yl-4-pyridin-2-yl-1H-imidazol-2-yl)benzamide] results in increased expression of MBNL3 mRNA (PMID 27188386)
- [NOG protein co-treated with the compound co-treated with dorsomorphin co-treated with 4-(5-benzo(1,3)dioxol-5-yl-4-pyridin-2-yl-1H-imidazol-2-yl)benzamide] results in increased expression of MBOAT1 mRNA (PMID 27188386)
- [NOG protein co-treated with the compound co-treated with dorsomorphin co-treated with 4-(5-benzo(1,3)dioxol-5-yl-4-pyridin-2-yl-1H-imidazol-2-yl)benzamide] results in increased expression of MBP mRNA (PMID 27188386)
- [NOG protein co-treated with the compound co-treated with dorsomorphin co-treated with 4-(5-benzo(1,3)dioxol-5-yl-4-pyridin-2-yl-1H-imidazol-2-yl)benzamide] results in increased expression of MCAM mRNA (PMID 27188386)
- [NOG protein co-treated with the compound co-treated with dorsomorphin co-treated with 4-(5-benzo(1,3)dioxol-5-yl-4-pyridin-2-yl-1H-imidazol-2-yl)benzamide] results in increased expression of MCC mRNA (PMID 27188386)
- [NOG protein co-treated with the compound co-treated with dorsomorphin co-treated with 4-(5-benzo(1,3)dioxol-5-yl-4-pyridin-2-yl-1H-imidazol-2-yl)benzamide] results in decreased expression of MCF2L mRNA (PMID 27188386)
- [NOG protein co-treated with the compound co-treated with dorsomorphin co-treated with 4-(5-benzo(1,3)dioxol-5-yl-4-pyridin-2-yl-1H-imidazol-2-yl)benzamide] results in increased expression of MCFD2 mRNA (PMID 27188386)
- [NOG protein co-treated with the compound co-treated with dorsomorphin co-treated with 4-(5-benzo(1,3)dioxol-5-yl-4-pyridin-2-yl-1H-imidazol-2-yl)benzamide] results in decreased expression of MCM2 mRNA (PMID 27188386)
- [NOG protein co-treated with the compound co-treated with dorsomorphin co-treated with 4-(5-benzo(1,3)dioxol-5-yl-4-pyridin-2-yl-1H-imidazol-2-yl)benzamide] results in decreased expression of MCM3AP-AS1 mRNA (PMID 27188386)
- [NOG protein co-treated with the compound co-treated with dorsomorphin co-treated with 4-(5-benzo(1,3)dioxol-5-yl-4-pyridin-2-yl-1H-imidazol-2-yl)benzamide] results in decreased expression of MCM5 mRNA (PMID 27188386)
- [NOG protein co-treated with the compound co-treated with dorsomorphin co-treated with 4-(5-benzo(1,3)dioxol-5-yl-4-pyridin-2-yl-1H-imidazol-2-yl)benzamide] results in decreased expression of MCM6 mRNA (PMID 27188386)
- [NOG protein co-treated with the compound co-treated with dorsomorphin co-treated with 4-(5-benzo(1,3)dioxol-5-yl-4-pyridin-2-yl-1H-imidazol-2-yl)benzamide] results in decreased expression of MCM7 mRNA (PMID 27188386)
- [NOG protein co-treated with the compound co-treated with dorsomorphin co-treated with 4-(5-benzo(1,3)dioxol-5-yl-4-pyridin-2-yl-1H-imidazol-2-yl)benzamide] results in increased expression of MCOLN3 mRNA (PMID 27188386)
- [NOG protein co-treated with the compound co-treated with dorsomorphin co-treated with 4-(5-benzo(1,3)dioxol-5-yl-4-pyridin-2-yl-1H-imidazol-2-yl)benzamide] results in decreased expression of MCPH1 mRNA (PMID 27188386)
- [NOG protein co-treated with the compound co-treated with dorsomorphin co-treated with 4-(5-benzo(1,3)dioxol-5-yl-4-pyridin-2-yl-1H-imidazol-2-yl)benzamide] results in increased expression of MCTP1 mRNA (PMID 27188386)
- [NOG protein co-treated with the compound co-treated with dorsomorphin co-treated with 4-(5-benzo(1,3)dioxol-5-yl-4-pyridin-2-yl-1H-imidazol-2-yl)benzamide] results in decreased expression of MCUB mRNA (PMID 27188386)
- [NOG protein co-treated with the compound co-treated with dorsomorphin co-treated with 4-(5-benzo(1,3)dioxol-5-yl-4-pyridin-2-yl-1H-imidazol-2-yl)benzamide] results in increased expression of MDFIC mRNA (PMID 27188386)
- [NOG protein co-treated with the compound co-treated with dorsomorphin co-treated with 4-(5-benzo(1,3)dioxol-5-yl-4-pyridin-2-yl-1H-imidazol-2-yl)benzamide] results in increased expression of MDM2 mRNA (PMID 27188386)
- [NOG protein co-treated with the compound co-treated with dorsomorphin co-treated with 4-(5-benzo(1,3)dioxol-5-yl-4-pyridin-2-yl-1H-imidazol-2-yl)benzamide] results in increased expression of ME1 mRNA (PMID 27188386)
- [NOG protein co-treated with the compound co-treated with dorsomorphin co-treated with 4-(5-benzo(1,3)dioxol-5-yl-4-pyridin-2-yl-1H-imidazol-2-yl)benzamide] results in decreased expression of ME2 mRNA (PMID 27188386)
- [NOG protein co-treated with the compound co-treated with dorsomorphin co-treated with 4-(5-benzo(1,3)dioxol-5-yl-4-pyridin-2-yl-1H-imidazol-2-yl)benzamide] results in decreased expression of ME3 mRNA (PMID 27188386)
- [NOG protein co-treated with the compound co-treated with dorsomorphin co-treated with 4-(5-benzo(1,3)dioxol-5-yl-4-pyridin-2-yl-1H-imidazol-2-yl)benzamide] results in increased expression of MED13L mRNA (PMID 27188386)
- [NOG protein co-treated with the compound co-treated with dorsomorphin co-treated with 4-(5-benzo(1,3)dioxol-5-yl-4-pyridin-2-yl-1H-imidazol-2-yl)benzamide] results in decreased expression of MED30 mRNA (PMID 27188386)
- [NOG protein co-treated with the compound co-treated with dorsomorphin co-treated with 4-(5-benzo(1,3)dioxol-5-yl-4-pyridin-2-yl-1H-imidazol-2-yl)benzamide] results in decreased expression of MED6 mRNA (PMID 27188386)
- [NOG protein co-treated with the compound co-treated with dorsomorphin co-treated with 4-(5-benzo(1,3)dioxol-5-yl-4-pyridin-2-yl-1H-imidazol-2-yl)benzamide] results in decreased expression of MEF2A mRNA (PMID 27188386)
- [NOG protein co-treated with the compound co-treated with dorsomorphin co-treated with 4-(5-benzo(1,3)dioxol-5-yl-4-pyridin-2-yl-1H-imidazol-2-yl)benzamide] results in increased expression of MEF2C mRNA (PMID 27188386)
- [NOG protein co-treated with the compound co-treated with dorsomorphin co-treated with 4-(5-benzo(1,3)dioxol-5-yl-4-pyridin-2-yl-1H-imidazol-2-yl)benzamide] results in decreased expression of MEGF10 mRNA (PMID 27188386)
- [NOG protein co-treated with the compound co-treated with dorsomorphin co-treated with 4-(5-benzo(1,3)dioxol-5-yl-4-pyridin-2-yl-1H-imidazol-2-yl)benzamide] results in increased expression of MEGF6 mRNA (PMID 27188386)
- [NOG protein co-treated with the compound co-treated with dorsomorphin co-treated with 4-(5-benzo(1,3)dioxol-5-yl-4-pyridin-2-yl-1H-imidazol-2-yl)benzamide] results in decreased expression of MEIOB mRNA (PMID 27188386)
- [NOG protein co-treated with the compound co-treated with dorsomorphin co-treated with 4-(5-benzo(1,3)dioxol-5-yl-4-pyridin-2-yl-1H-imidazol-2-yl)benzamide] results in decreased expression of MEIOC mRNA (PMID 27188386)
- [NOG protein co-treated with the compound co-treated with dorsomorphin co-treated with 4-(5-benzo(1,3)dioxol-5-yl-4-pyridin-2-yl-1H-imidazol-2-yl)benzamide] results in increased expression of MEIS2 mRNA (PMID 27188386)
- [NOG protein co-treated with the compound co-treated with dorsomorphin co-treated with 4-(5-benzo(1,3)dioxol-5-yl-4-pyridin-2-yl-1H-imidazol-2-yl)benzamide] results in decreased expression of MELTF mRNA (PMID 27188386)
- [NOG protein co-treated with the compound co-treated with dorsomorphin co-treated with 4-(5-benzo(1,3)dioxol-5-yl-4-pyridin-2-yl-1H-imidazol-2-yl)benzamide] results in increased expression of MEOX1 mRNA (PMID 27188386)
- [NOG protein co-treated with the compound co-treated with dorsomorphin co-treated with 4-(5-benzo(1,3)dioxol-5-yl-4-pyridin-2-yl-1H-imidazol-2-yl)benzamide] results in decreased expression of MESP1 mRNA (PMID 27188386)
- [NOG protein co-treated with the compound co-treated with dorsomorphin co-treated with 4-(5-benzo(1,3)dioxol-5-yl-4-pyridin-2-yl-1H-imidazol-2-yl)benzamide] results in increased expression of MET mRNA (PMID 27188386)
- [NOG protein co-treated with the compound co-treated with dorsomorphin co-treated with 4-(5-benzo(1,3)dioxol-5-yl-4-pyridin-2-yl-1H-imidazol-2-yl)benzamide] results in increased expression of METRNL mRNA (PMID 27188386)
- [NOG protein co-treated with the compound co-treated with dorsomorphin co-treated with 4-(5-benzo(1,3)dioxol-5-yl-4-pyridin-2-yl-1H-imidazol-2-yl)benzamide] results in decreased expression of METTL21A mRNA (PMID 27188386)
- [NOG protein co-treated with the compound co-treated with dorsomorphin co-treated with 4-(5-benzo(1,3)dioxol-5-yl-4-pyridin-2-yl-1H-imidazol-2-yl)benzamide] results in increased expression of METTL8 mRNA (PMID 27188386)
- [NOG protein co-treated with the compound co-treated with dorsomorphin co-treated with 4-(5-benzo(1,3)dioxol-5-yl-4-pyridin-2-yl-1H-imidazol-2-yl)benzamide] results in decreased expression of METTL9 mRNA (PMID 27188386)
- [NOG protein co-treated with the compound co-treated with dorsomorphin co-treated with 4-(5-benzo(1,3)dioxol-5-yl-4-pyridin-2-yl-1H-imidazol-2-yl)benzamide] results in decreased expression of MEX3B mRNA (PMID 27188386)
- [NOG protein co-treated with the compound co-treated with dorsomorphin co-treated with 4-(5-benzo(1,3)dioxol-5-yl-4-pyridin-2-yl-1H-imidazol-2-yl)benzamide] results in decreased expression of MFAP3L mRNA (PMID 27188386)
- [NOG protein co-treated with the compound co-treated with dorsomorphin co-treated with 4-(5-benzo(1,3)dioxol-5-yl-4-pyridin-2-yl-1H-imidazol-2-yl)benzamide] results in increased expression of MFAP5 mRNA (PMID 27188386)
- [NOG protein co-treated with the compound co-treated with dorsomorphin co-treated with 4-(5-benzo(1,3)dioxol-5-yl-4-pyridin-2-yl-1H-imidazol-2-yl)benzamide] results in decreased expression of MFNG mRNA (PMID 27188386)
- [NOG protein co-treated with the compound co-treated with dorsomorphin co-treated with 4-(5-benzo(1,3)dioxol-5-yl-4-pyridin-2-yl-1H-imidazol-2-yl)benzamide] results in increased expression of MFSD6 mRNA (PMID 27188386)
- [NOG protein co-treated with the compound co-treated with dorsomorphin co-treated with 4-(5-benzo(1,3)dioxol-5-yl-4-pyridin-2-yl-1H-imidazol-2-yl)benzamide] results in decreased expression of MGARP mRNA (PMID 27188386)
- [NOG protein co-treated with the compound co-treated with dorsomorphin co-treated with 4-(5-benzo(1,3)dioxol-5-yl-4-pyridin-2-yl-1H-imidazol-2-yl)benzamide] results in decreased expression of MGAT4A mRNA (PMID 27188386)
- [NOG protein co-treated with the compound co-treated with dorsomorphin co-treated with 4-(5-benzo(1,3)dioxol-5-yl-4-pyridin-2-yl-1H-imidazol-2-yl)benzamide] results in increased expression of MGAT4B mRNA (PMID 27188386)
- [NOG protein co-treated with the compound co-treated with dorsomorphin co-treated with 4-(5-benzo(1,3)dioxol-5-yl-4-pyridin-2-yl-1H-imidazol-2-yl)benzamide] results in decreased expression of MGAT5B mRNA (PMID 27188386)
- [NOG protein co-treated with the compound co-treated with dorsomorphin co-treated with 4-(5-benzo(1,3)dioxol-5-yl-4-pyridin-2-yl-1H-imidazol-2-yl)benzamide] results in increased expression of MGLL mRNA (PMID 27188386)
- [NOG protein co-treated with the compound co-treated with dorsomorphin co-treated with 4-(5-benzo(1,3)dioxol-5-yl-4-pyridin-2-yl-1H-imidazol-2-yl)benzamide] results in increased expression of MGST2 mRNA (PMID 27188386)
- [NOG protein co-treated with the compound co-treated with dorsomorphin co-treated with 4-(5-benzo(1,3)dioxol-5-yl-4-pyridin-2-yl-1H-imidazol-2-yl)benzamide] results in decreased expression of MIAT mRNA (PMID 27188386)
- [NOG protein co-treated with the compound co-treated with dorsomorphin co-treated with 4-(5-benzo(1,3)dioxol-5-yl-4-pyridin-2-yl-1H-imidazol-2-yl)benzamide] results in increased expression of MICALL1 mRNA (PMID 27188386)
- [NOG protein co-treated with the compound co-treated with dorsomorphin co-treated with 4-(5-benzo(1,3)dioxol-5-yl-4-pyridin-2-yl-1H-imidazol-2-yl)benzamide] results in decreased expression of MID1 mRNA (PMID 27188386)
- [NOG protein co-treated with the compound co-treated with dorsomorphin co-treated with 4-(5-benzo(1,3)dioxol-5-yl-4-pyridin-2-yl-1H-imidazol-2-yl)benzamide] results in increased expression of MIDEAS mRNA (PMID 27188386)
- [NOG protein co-treated with the compound co-treated with dorsomorphin co-treated with 4-(5-benzo(1,3)dioxol-5-yl-4-pyridin-2-yl-1H-imidazol-2-yl)benzamide] results in decreased expression of MIF4GD mRNA (PMID 27188386)
- [NOG protein co-treated with the compound co-treated with dorsomorphin co-treated with 4-(5-benzo(1,3)dioxol-5-yl-4-pyridin-2-yl-1H-imidazol-2-yl)benzamide] results in increased expression of MIGA1 mRNA (PMID 27188386)
- [NOG protein co-treated with the compound co-treated with dorsomorphin co-treated with 4-(5-benzo(1,3)dioxol-5-yl-4-pyridin-2-yl-1H-imidazol-2-yl)benzamide] results in increased expression of MIR100HG mRNA (PMID 27188386)
- [NOG protein co-treated with the compound co-treated with dorsomorphin co-treated with 4-(5-benzo(1,3)dioxol-5-yl-4-pyridin-2-yl-1H-imidazol-2-yl)benzamide] results in decreased expression of MIR101-1 mRNA (PMID 27188386)
- [NOG protein co-treated with the compound co-treated with dorsomorphin co-treated with 4-(5-benzo(1,3)dioxol-5-yl-4-pyridin-2-yl-1H-imidazol-2-yl)benzamide] results in decreased expression of MIR124-2HG mRNA (PMID 27188386)
- [NOG protein co-treated with the compound co-treated with dorsomorphin co-treated with 4-(5-benzo(1,3)dioxol-5-yl-4-pyridin-2-yl-1H-imidazol-2-yl)benzamide] results in increased expression of MIR205HG mRNA (PMID 27188386)
- [NOG protein co-treated with the compound co-treated with dorsomorphin co-treated with 4-(5-benzo(1,3)dioxol-5-yl-4-pyridin-2-yl-1H-imidazol-2-yl)benzamide] results in increased expression of MIR21 mRNA (PMID 27188386)
- [NOG protein co-treated with the compound co-treated with dorsomorphin co-treated with 4-(5-benzo(1,3)dioxol-5-yl-4-pyridin-2-yl-1H-imidazol-2-yl)benzamide] results in increased expression of MIR22HG mRNA (PMID 27188386)
- [NOG protein co-treated with the compound co-treated with dorsomorphin co-treated with 4-(5-benzo(1,3)dioxol-5-yl-4-pyridin-2-yl-1H-imidazol-2-yl)benzamide] results in increased expression of MIR30C2 mRNA (PMID 27188386)
- [NOG protein co-treated with the compound co-treated with dorsomorphin co-treated with 4-(5-benzo(1,3)dioxol-5-yl-4-pyridin-2-yl-1H-imidazol-2-yl)benzamide] results in increased expression of MIR31HG mRNA (PMID 27188386)
- [NOG protein co-treated with the compound co-treated with dorsomorphin co-treated with 4-(5-benzo(1,3)dioxol-5-yl-4-pyridin-2-yl-1H-imidazol-2-yl)benzamide] results in decreased expression of MIR600HG mRNA (PMID 27188386)
- [NOG protein co-treated with the compound co-treated with dorsomorphin co-treated with 4-(5-benzo(1,3)dioxol-5-yl-4-pyridin-2-yl-1H-imidazol-2-yl)benzamide] results in decreased expression of MIS18A mRNA (PMID 27188386)
- [NOG protein co-treated with the compound co-treated with dorsomorphin co-treated with 4-(5-benzo(1,3)dioxol-5-yl-4-pyridin-2-yl-1H-imidazol-2-yl)benzamide] results in decreased expression of MIS18BP1 mRNA (PMID 27188386)
- [NOG protein co-treated with the compound co-treated with dorsomorphin co-treated with 4-(5-benzo(1,3)dioxol-5-yl-4-pyridin-2-yl-1H-imidazol-2-yl)benzamide] results in increased expression of MITF mRNA (PMID 27188386)
- [NOG protein co-treated with the compound co-treated with dorsomorphin co-treated with 4-(5-benzo(1,3)dioxol-5-yl-4-pyridin-2-yl-1H-imidazol-2-yl)benzamide] results in decreased expression of MLF1 mRNA (PMID 27188386)
- [NOG protein co-treated with the compound co-treated with dorsomorphin co-treated with 4-(5-benzo(1,3)dioxol-5-yl-4-pyridin-2-yl-1H-imidazol-2-yl)benzamide] results in decreased expression of MLLT10 mRNA (PMID 27188386)
- [NOG protein co-treated with the compound co-treated with dorsomorphin co-treated with 4-(5-benzo(1,3)dioxol-5-yl-4-pyridin-2-yl-1H-imidazol-2-yl)benzamide] results in increased expression of MLLT11 mRNA (PMID 27188386)
- [NOG protein co-treated with the compound co-treated with dorsomorphin co-treated with 4-(5-benzo(1,3)dioxol-5-yl-4-pyridin-2-yl-1H-imidazol-2-yl)benzamide] results in increased expression of MLPH mRNA (PMID 27188386)
- [NOG protein co-treated with the compound co-treated with dorsomorphin co-treated with 4-(5-benzo(1,3)dioxol-5-yl-4-pyridin-2-yl-1H-imidazol-2-yl)benzamide] results in decreased expression of MMAB mRNA (PMID 27188386)
- [NOG protein co-treated with the compound co-treated with dorsomorphin co-treated with 4-(5-benzo(1,3)dioxol-5-yl-4-pyridin-2-yl-1H-imidazol-2-yl)benzamide] results in decreased expression of MMD mRNA (PMID 27188386)
- [NOG protein co-treated with the compound co-treated with dorsomorphin co-treated with 4-(5-benzo(1,3)dioxol-5-yl-4-pyridin-2-yl-1H-imidazol-2-yl)benzamide] results in increased expression of MME mRNA (PMID 27188386)
- [NOG protein co-treated with the compound co-treated with dorsomorphin co-treated with 4-(5-benzo(1,3)dioxol-5-yl-4-pyridin-2-yl-1H-imidazol-2-yl)benzamide] results in increased expression of MMP14 mRNA (PMID 27188386)
- [NOG protein co-treated with the compound co-treated with dorsomorphin co-treated with 4-(5-benzo(1,3)dioxol-5-yl-4-pyridin-2-yl-1H-imidazol-2-yl)benzamide] results in decreased expression of MMP16 mRNA (PMID 27188386)
- [NOG protein co-treated with the compound co-treated with dorsomorphin co-treated with 4-(5-benzo(1,3)dioxol-5-yl-4-pyridin-2-yl-1H-imidazol-2-yl)benzamide] results in increased expression of MMP2 mRNA (PMID 27188386)
- [NOG protein co-treated with the compound co-treated with dorsomorphin co-treated with 4-(5-benzo(1,3)dioxol-5-yl-4-pyridin-2-yl-1H-imidazol-2-yl)benzamide] results in increased expression of MMRN1 mRNA (PMID 27188386)
- [NOG protein co-treated with the compound co-treated with dorsomorphin co-treated with 4-(5-benzo(1,3)dioxol-5-yl-4-pyridin-2-yl-1H-imidazol-2-yl)benzamide] results in decreased expression of MND1 mRNA (PMID 27188386)
- [NOG protein co-treated with the compound co-treated with dorsomorphin co-treated with 4-(5-benzo(1,3)dioxol-5-yl-4-pyridin-2-yl-1H-imidazol-2-yl)benzamide] results in increased expression of MOCOS mRNA (PMID 27188386)
- [NOG protein co-treated with the compound co-treated with dorsomorphin co-treated with 4-(5-benzo(1,3)dioxol-5-yl-4-pyridin-2-yl-1H-imidazol-2-yl)benzamide] results in increased expression of MORC4 mRNA (PMID 27188386)
- [NOG protein co-treated with the compound co-treated with dorsomorphin co-treated with 4-(5-benzo(1,3)dioxol-5-yl-4-pyridin-2-yl-1H-imidazol-2-yl)benzamide] results in decreased expression of MORN4 mRNA (PMID 27188386)
- [NOG protein co-treated with the compound co-treated with dorsomorphin co-treated with 4-(5-benzo(1,3)dioxol-5-yl-4-pyridin-2-yl-1H-imidazol-2-yl)benzamide] results in increased expression of MOSPD1 mRNA (PMID 27188386)
- [NOG protein co-treated with the compound co-treated with dorsomorphin co-treated with 4-(5-benzo(1,3)dioxol-5-yl-4-pyridin-2-yl-1H-imidazol-2-yl)benzamide] results in increased expression of MPC1 mRNA (PMID 27188386)
- [NOG protein co-treated with the compound co-treated with dorsomorphin co-treated with 4-(5-benzo(1,3)dioxol-5-yl-4-pyridin-2-yl-1H-imidazol-2-yl)benzamide] results in increased expression of MPC2 mRNA (PMID 27188386)
- [NOG protein co-treated with the compound co-treated with dorsomorphin co-treated with 4-(5-benzo(1,3)dioxol-5-yl-4-pyridin-2-yl-1H-imidazol-2-yl)benzamide] results in decreased expression of MPHOSPH9 mRNA (PMID 27188386)
- [NOG protein co-treated with the compound co-treated with dorsomorphin co-treated with 4-(5-benzo(1,3)dioxol-5-yl-4-pyridin-2-yl-1H-imidazol-2-yl)benzamide] results in decreased expression of MPI mRNA (PMID 27188386)
- [NOG protein co-treated with the compound co-treated with dorsomorphin co-treated with 4-(5-benzo(1,3)dioxol-5-yl-4-pyridin-2-yl-1H-imidazol-2-yl)benzamide] results in increased expression of MPP1 mRNA (PMID 27188386)
- [NOG protein co-treated with the compound co-treated with dorsomorphin co-treated with 4-(5-benzo(1,3)dioxol-5-yl-4-pyridin-2-yl-1H-imidazol-2-yl)benzamide] results in decreased expression of MPP2 mRNA (PMID 27188386)
- [NOG protein co-treated with the compound co-treated with dorsomorphin co-treated with 4-(5-benzo(1,3)dioxol-5-yl-4-pyridin-2-yl-1H-imidazol-2-yl)benzamide] results in increased expression of MPZL1 mRNA (PMID 27188386)
- [NOG protein co-treated with the compound co-treated with dorsomorphin co-treated with 4-(5-benzo(1,3)dioxol-5-yl-4-pyridin-2-yl-1H-imidazol-2-yl)benzamide] results in increased expression of MPZL2 mRNA (PMID 27188386)
- [NOG protein co-treated with the compound co-treated with dorsomorphin co-treated with 4-(5-benzo(1,3)dioxol-5-yl-4-pyridin-2-yl-1H-imidazol-2-yl)benzamide] results in increased expression of MPZL3 mRNA (PMID 27188386)
- [NOG protein co-treated with the compound co-treated with dorsomorphin co-treated with 4-(5-benzo(1,3)dioxol-5-yl-4-pyridin-2-yl-1H-imidazol-2-yl)benzamide] results in decreased expression of MRC2 mRNA (PMID 27188386)
- [NOG protein co-treated with the compound co-treated with dorsomorphin co-treated with 4-(5-benzo(1,3)dioxol-5-yl-4-pyridin-2-yl-1H-imidazol-2-yl)benzamide] results in increased expression of MRGPRF mRNA (PMID 27188386)
- [NOG protein co-treated with the compound co-treated with dorsomorphin co-treated with 4-(5-benzo(1,3)dioxol-5-yl-4-pyridin-2-yl-1H-imidazol-2-yl)benzamide] results in increased expression of MROH1 mRNA (PMID 27188386)
- [NOG protein co-treated with the compound co-treated with dorsomorphin co-treated with 4-(5-benzo(1,3)dioxol-5-yl-4-pyridin-2-yl-1H-imidazol-2-yl)benzamide] results in increased expression of MRPL4 mRNA (PMID 27188386)
- [NOG protein co-treated with the compound co-treated with dorsomorphin co-treated with 4-(5-benzo(1,3)dioxol-5-yl-4-pyridin-2-yl-1H-imidazol-2-yl)benzamide] results in increased expression of MRS2 mRNA (PMID 27188386)
- [NOG protein co-treated with the compound co-treated with dorsomorphin co-treated with 4-(5-benzo(1,3)dioxol-5-yl-4-pyridin-2-yl-1H-imidazol-2-yl)benzamide] results in decreased expression of MSH6 mRNA (PMID 27188386)
- [NOG protein co-treated with the compound co-treated with dorsomorphin co-treated with 4-(5-benzo(1,3)dioxol-5-yl-4-pyridin-2-yl-1H-imidazol-2-yl)benzamide] results in decreased expression of MSL1 mRNA (PMID 27188386)
- [NOG protein co-treated with the compound co-treated with dorsomorphin co-treated with 4-(5-benzo(1,3)dioxol-5-yl-4-pyridin-2-yl-1H-imidazol-2-yl)benzamide] results in decreased expression of MSL3 mRNA (PMID 27188386)
- [NOG protein co-treated with the compound co-treated with dorsomorphin co-treated with 4-(5-benzo(1,3)dioxol-5-yl-4-pyridin-2-yl-1H-imidazol-2-yl)benzamide] results in increased expression of MSX1 mRNA (PMID 27188386)
- [NOG protein co-treated with the compound co-treated with dorsomorphin co-treated with 4-(5-benzo(1,3)dioxol-5-yl-4-pyridin-2-yl-1H-imidazol-2-yl)benzamide] results in increased expression of MSX2 mRNA (PMID 27188386)
- [NOG protein co-treated with the compound co-treated with dorsomorphin co-treated with 4-(5-benzo(1,3)dioxol-5-yl-4-pyridin-2-yl-1H-imidazol-2-yl)benzamide] results in increased expression of MT1E mRNA (PMID 27188386)
- [NOG protein co-treated with the compound co-treated with dorsomorphin co-treated with 4-(5-benzo(1,3)dioxol-5-yl-4-pyridin-2-yl-1H-imidazol-2-yl)benzamide] results in increased expression of MT1F mRNA (PMID 27188386)

Compound: Phenylmercuric Acetate (MeSH D010662)
